F8
Type: protein
Organism: Homo sapiens
Identifier: P00451
Protein name: Coagulation factor VIII

Curated causal relations that act on it:
1. VWF (von Willebrand factor) stabilizes F8 (indirect).
  Evidence (PMID 32644488; Homo sapiens): VWF plays a crucial role in hemostasis through platelet adhesion facilitation and coagulation factor VIII stabilization
2. VWF (von Willebrand factor) up-regulates the activity of F8 by binding.
  Evidence (PMID 23020315; Homo sapiens): Binding of FVIII to VWF is needed to maintain appropriate plasma levels, as FVIII plasma levels and half-life are remarkably reduced in the absence of VWF
3. F2 (Prothrombin) up-regulates the activity of F8 by cleavage at Arg391 (SPSFIQIrSVAKKHP), Arg1708 (EDENQSPrSFQKKTR), Arg759 (KNNAIEPrSFSQNSR).
  Evidence (PMID 10350471; in vitro): Activation of factor VIII by thrombin occurs via limited proteolysis at R372, R740, and R1689.
4. Factor FVIIa:TF (complex: F7, F3) down-regulates the activity of F8 by cleavage at Arg391 (SPSFIQIrSVAKKHP), Arg355 (CPEEPQLrMKNNEEA), Arg759 (KNNAIEPrSFSQNSR).
  Evidence (PMID 10350471; in vitro): N-Terminal sequencing along with time courses of proteolysis indicated that VIIa-TF/PL cleaved factor VIII first at R740, followed by concomitant cleavage at R336 and R372.  hus, heavy chain cleavage of factor VIII by VIIa-TF/PL produces an inactive factor VIII cofactor no longer capable of activation by thrombin.
5. CSNK2A3 (Casein kinase II subunit alpha 3) down-regulates the activity of F8 by phosphorylation at Ser1656 (GRTERLCsQNPPVLK).
  Evidence (PMID 8427963; in vitro): Our findings suggest that phosphorylation of factors Va and VIIIa by a platelet casein kinase II-like kinase may downregulate the activity of the two cofactors.  Recombinant human factor VIII also showed incorporation of radioactivity in the presence of purified casein kinase II at the acidic NH2-terminal portion of factor VIII light chain (residues 1648 through 1689). Based on all the considerations reported above Se1657 is the most likely candidate within this region capable of incorporation of radioactivity